# 1-deoxy-D-xylulose 5-phosphate reductoisomerase (gene DXR, UniProt A7HZP3, HMDBP12219); also called DXP reductoisomerase, 1-deoxyxylulose-5-phosphate reductoisomerase, 2-C-methyl-D-erythritol 4-phosphate synthase

Organism: Campylobacter hominis ATCC BAA-381
EC: 1.1.1.267
Specific function: Catalyzes the NADP-dependent rearrangement and reduction of 1-deoxy-D-xylulose-5-phosphate (DXP) to 2-C-methyl-D-erythritol 4-phosphate (MEP).
Domains: DXP_redisom_C (PF08436), DXP_reductoisom (PF02670), DXPR_C (PF13288)

## Associated metabolites
2-C-Methyl-D-erythritol

## Pathways
Biosynthesis of secondary metabolites (map01110); isopentenyl diphosphate biosynthesis via DXP pathway; Terpenoid backbone biosynthesis (map00900)

## Gene Ontology
Biological process: terpenoid biosynthetic process; isopentenyl diphosphate biosynthetic process, methylerythritol 4-phosphate pathway
Molecular function: metal ion binding; NADPH binding; 1-deoxy-D-xylulose-5-phosphate reductoisomerase activity